Wnt signaling network

Organism: Homo sapiens
Source: NCI-Nature Pathway Interaction Database wnt_signaling_pathway

Outcomes:
- Wnt receptor signaling pathway through beta-catenin: activated by: WNT1/FZD8/Ryk {active}
- Wnt receptor signaling pathway through beta-catenin: activated by: WNT7B/FZD1/LRP5 {active}
- Wnt receptor signaling pathway through beta-catenin: activated by: WNT3A/FZD2/LRP6 {active}
- Wnt receptor signaling pathway through beta-catenin: activated by: WNT3A/FZD8/LRP6 {active}
- Wnt receptor signaling pathway through beta-catenin: activated by: WNT1/FZD1/LRP6 {active}
- Wnt receptor signaling pathway through beta-catenin: activated by: WNT2/FZD9/LRP6 {active}
- Wnt receptor signaling pathway through beta-catenin: activated by: WNT3A/FZD1/LRP6 {active}
- Wnt receptor signaling pathway through beta-catenin: activated by: WNT1/FZD8/LRP6 {active}
- Wnt receptor signaling pathway through beta-catenin: activated by: WNT2/FZD1/LRP6 {active}
- Wnt receptor signaling pathway through beta-catenin: activated by: WNT3A/FZD8/LRP6/PRR {active}
- Wnt receptor signaling pathway through beta-catenin: negative regulators: WNT5A/FZD2 {form 2}
- Wnt receptor signaling pathway through beta-catenin: activated by: WNT1/FZD1/LRP5 {active}
- Wnt receptor signaling pathway through beta-catenin: activated by: WNT3/FZD1/LRP6 {active}
- Wnt receptor signaling pathway through beta-catenin: activated by: WNT7B/FZD10/LRP5 {active}
- Wnt receptor signaling pathway through beta-catenin: activated by: WNT7A/FZD5/LRP6 {active}
- Wnt receptor signaling pathway through beta-catenin: activated by: WNT5A/FZD4/LRP5 {active}
- Wnt receptor signaling pathway, planar cell polarity pathway: activated by: WNT5A/FZD7 {active}
- Wnt receptor signaling pathway, planar cell polarity pathway: activated by: WNT3A/FZD1 {active}

Steps (the source gives no order; links and order are inferred where one step's product is used by another), forming a cycle whose starting point here is arbitrary:

(1) Complex assembly
Reaction: FZD2 [integral to membrane] + LRP6 [integral to membrane] + WNT5A {S-palmitoyl-L-cysteine at 104, palmitoylated residue [residue=N] at 114, palmitoylated residue [residue=N] at 120, palmitoylated residue [residue=N] at 312, palmitoylated residue [residue=N] at 326} [extracellular region] + WNT3A {S-palmitoyl-L-cysteine at 77, N4-glycosyl-L-asparagine at 87, O-palmitoyl-L-serine at 209, N4-glycosyl-L-asparagine at 298} [extracellular region] -> LRP6 [integral to membrane] + WNT3A {S-palmitoyl-L-cysteine at 77, N4-glycosyl-L-asparagine at 87, O-palmitoyl-L-serine at 209, N4-glycosyl-L-asparagine at 298} [extracellular region] + WNT5A/FZD2 {form 1} [integral to membrane] + WNT3A/FZD2/LRP6 {active} [integral to membrane]
Where:
  WNT5A/FZD2 {form 1} = complex of FZD2, WNT5A {S-palmitoyl-L-cysteine at 104, palmitoylated residue [residue=N] at 114, palmitoylated residue [residue=N] at 120, palmitoylated residue [residue=N] at 312, palmitoylated residue [residue=N] at 326}
  WNT3A/FZD2/LRP6 {active} = complex of LRP6, FZD2, WNT3A {S-palmitoyl-L-cysteine at 77, N4-glycosyl-L-asparagine at 87, O-palmitoyl-L-serine at 209, N4-glycosyl-L-asparagine at 298}
Evidence (PubMed): 12897152, 19910923, 17117926
Leads to: step 16, step 4, step 5, step 6, step 7, step 8, step 17, step 23, step 2, step 3, step 9, step 13, step 11, step 12, Wnt receptor signaling pathway through beta-catenin

(2) Complex assembly
Reaction: LRP6 [integral to membrane] + FZD8 [integral to membrane] + WNT3A {S-palmitoyl-L-cysteine at 77, N4-glycosyl-L-asparagine at 87, O-palmitoyl-L-serine at 209, N4-glycosyl-L-asparagine at 298} [extracellular region] + DKK1 [extracellular region] -> FZD8 [integral to membrane] + DKK1/LRP6 {inactive} [integral to membrane] + WNT3A {S-palmitoyl-L-cysteine at 77, N4-glycosyl-L-asparagine at 87, O-palmitoyl-L-serine at 209, N4-glycosyl-L-asparagine at 298} [extracellular region] + WNT3A/FZD8/LRP6 {active} [integral to membrane]
Where:
  DKK1/LRP6 {inactive} = complex of LRP6, DKK1
  WNT3A/FZD8/LRP6 {active} = complex of FZD8, LRP6, WNT3A {S-palmitoyl-L-cysteine at 77, N4-glycosyl-L-asparagine at 87, O-palmitoyl-L-serine at 209, N4-glycosyl-L-asparagine at 298}
Evidence (PubMed): 14731402, 18505732, 11433302, 20093360
Leads to: step 16, step 4, step 6, step 1, step 21, step 7, step 17, step 24, step 3, step 9, step 13, step 18

(3) Complex assembly
Reaction: LRP6 [integral to membrane] + FZD8 [integral to membrane] + IGFBP4 [extracellular region] + WNT3A {S-palmitoyl-L-cysteine at 77, N4-glycosyl-L-asparagine at 87, O-palmitoyl-L-serine at 209, N4-glycosyl-L-asparagine at 298} [extracellular region] -> FZD8/LRP6/IGFBP4 {inactive} [integral to membrane] + WNT3A {S-palmitoyl-L-cysteine at 77, N4-glycosyl-L-asparagine at 87, O-palmitoyl-L-serine at 209, N4-glycosyl-L-asparagine at 298} [extracellular region] + WNT3A/FZD8/LRP6 {active} [integral to membrane]
Where:
  FZD8/LRP6/IGFBP4 {inactive} = complex of LRP6, FZD8, IGFBP4
Evidence (PubMed): 18528331
Leads to: step 4, step 6, step 1, step 7, step 2, step 9, step 13

(4) Complex assembly
Reaction: FZD1 [integral to membrane] + LRP6 [integral to membrane] + WNT3A {S-palmitoyl-L-cysteine at 77, N4-glycosyl-L-asparagine at 87, O-palmitoyl-L-serine at 209, N4-glycosyl-L-asparagine at 298} [extracellular region] -> WNT3A/FZD1/LRP6 {active} [integral to membrane]
Where:
  WNT3A/FZD1/LRP6 {active} = complex of LRP6, FZD1, WNT3A {S-palmitoyl-L-cysteine at 77, N4-glycosyl-L-asparagine at 87, O-palmitoyl-L-serine at 209, N4-glycosyl-L-asparagine at 298}
Evidence (PubMed): 19883499, 10557084
Leads to: Wnt receptor signaling pathway through beta-catenin

(5) Complex assembly
Reaction: FZD5 [integral to membrane] + LRP6 [integral to membrane] + WNT7A [extracellular region] -> WNT7A/FZD5/LRP6 {active} [integral to membrane]
Where:
  WNT7A/FZD5/LRP6 {active} = complex of WNT7A, LRP6, FZD5
Evidence (PubMed): 12857724
Leads to: Wnt receptor signaling pathway through beta-catenin

(6) Complex assembly
Reaction: FZD1 [integral to membrane] + WNT3A {S-palmitoyl-L-cysteine at 77, N4-glycosyl-L-asparagine at 87, O-palmitoyl-L-serine at 209, N4-glycosyl-L-asparagine at 298} [extracellular region] -> WNT3A/FZD1 {active} [integral to membrane]
Where:
  WNT3A/FZD1 {active} = complex of FZD1, WNT3A {S-palmitoyl-L-cysteine at 77, N4-glycosyl-L-asparagine at 87, O-palmitoyl-L-serine at 209, N4-glycosyl-L-asparagine at 298}
Evidence (PubMed): 18187455, 15509575
Leads to: Wnt receptor signaling pathway, planar cell polarity pathway

(7) Complex assembly
Reaction: LRP6 [integral to membrane] + FZD8 [integral to membrane] + PRR (ATP6AP2) + WNT3A {S-palmitoyl-L-cysteine at 77, N4-glycosyl-L-asparagine at 87, O-palmitoyl-L-serine at 209, N4-glycosyl-L-asparagine at 298} [extracellular region] -> WNT3A/FZD8/LRP6/PRR {active} [endosome]
Catalyst: vacuolar proton-transporting V-type ATPase complex {active}
Where:
  WNT3A/FZD8/LRP6/PRR {active} = complex of FZD8, LRP6, WNT3A {S-palmitoyl-L-cysteine at 77, N4-glycosyl-L-asparagine at 87, O-palmitoyl-L-serine at 209, N4-glycosyl-L-asparagine at 298}, PRR (ATP6AP2)
Evidence (PubMed): 20093472
Leads to: Wnt receptor signaling pathway through beta-catenin

(8) Complex assembly
Reaction: FZD1 [integral to membrane] + WNT3 [extracellular region] + LRP6 [integral to membrane] -> WNT3/FZD1/LRP6 {active} [integral to membrane]
Where:
  WNT3/FZD1/LRP6 {active} = complex of LRP6, FZD1, WNT3
Evidence (PubMed): 10557084
Leads to: Wnt receptor signaling pathway through beta-catenin

(9) Complex assembly
Reaction: FZD5 [integral to membrane] + LRP6 [integral to membrane] + WNT3A {S-palmitoyl-L-cysteine at 77, N4-glycosyl-L-asparagine at 87, O-palmitoyl-L-serine at 209, N4-glycosyl-L-asparagine at 298} [extracellular region] -> WNT3A/FZD5/LRP6 {active} [integral to membrane]
Where:
  WNT3A/FZD5/LRP6 {active} = complex of LRP6, WNT3A {S-palmitoyl-L-cysteine at 77, N4-glycosyl-L-asparagine at 87, O-palmitoyl-L-serine at 209, N4-glycosyl-L-asparagine at 298}, FZD5
Evidence (PubMed): 14731402, 12897152, 18077588, 16890161
Leads to: step 10

(10) Complex assembly
Inputs: WNT3A/FZD5/LRP6 {active}
Compartment: integral to membrane
Evidence (PubMed): 17569865, 12897152, 18077588, 16890161

(11) Complex assembly
Reaction: FZD1 [integral to membrane] + WNT2 [extracellular region] + LRP6 [integral to membrane] -> WNT2/FZD1/LRP6 {active} [integral to membrane]
Where:
  WNT2/FZD1/LRP6 {active} = complex of LRP6, WNT2, FZD1
Evidence (PubMed): 10557084
Leads to: Wnt receptor signaling pathway through beta-catenin

(12) Complex assembly
Reaction: WNT2 [extracellular region] + LRP6 [integral to membrane] + FZD9 [integral to membrane] -> WNT2/FZD9/LRP6 {active} [integral to membrane]
Where:
  WNT2/FZD9/LRP6 {active} = complex of LRP6, FZD9, WNT2
Evidence (PubMed): 19038973, 12138115
Leads to: Wnt receptor signaling pathway through beta-catenin

(13) Complex assembly
Reaction: WNT inhibitory factor 1 (WIF1) + WNT3A {S-palmitoyl-L-cysteine at 77, N4-glycosyl-L-asparagine at 87, O-palmitoyl-L-serine at 209, N4-glycosyl-L-asparagine at 298} -> WNT3A/WNT inhibitory factor 1 {inactive}
Compartment: extracellular region
Where:
  WNT3A/WNT inhibitory factor 1 {inactive} = complex of WNT inhibitory fator 1 (WIF1), WNT3A {S-palmitoyl-L-cysteine at 77, N4-glycosyl-L-asparagine at 87, O-palmitoyl-L-serine at 209, N4-glycosyl-L-asparagine at 298}
Evidence (PubMed): 19755491

(14) Complex assembly
Reaction: LRP5 [integral to membrane] + ROR2 [integral to membrane] + WNT5A {S-palmitoyl-L-cysteine at 104, N4-glycosyl-L-asparagine at 114, N4-glycosyl-L-asparagine at 120, N4-glycosyl-L-asparagine at 312, N4-glycosyl-L-asparagine at 326} [extracellular region] + FZD4 [integral to membrane] -> LRP5 [integral to membrane] + WNT5A/FZD4/LRP5 {active} [integral to membrane] + FZD4 [integral to membrane] + WNT5A/ROR2 {inactive} [integral to membrane]
Where:
  WNT5A/FZD4/LRP5 {active} = complex of FZD4, WNT5A {S-palmitoyl-L-cysteine at 104, N4-glycosyl-L-asparagine at 114, N4-glycosyl-L-asparagine at 120, N4-glycosyl-L-asparagine at 312, N4-glycosyl-L-asparagine at 326}, LRP5
  WNT5A/ROR2 {inactive} = complex of ROR2, WNT5A {S-palmitoyl-L-cysteine at 104, N4-glycosyl-L-asparagine at 114, N4-glycosyl-L-asparagine at 120, N4-glycosyl-L-asparagine at 312, N4-glycosyl-L-asparagine at 326}
Evidence (PubMed): 17117926, 16602827
Leads to: step 15, step 25, step 26, Wnt receptor signaling pathway through beta-catenin

(15) Complex assembly
Reaction: LRP5 [integral to membrane] + FZD1 [integral to membrane] + WNT1 [extracellular region] + DKK1 [extracellular region] -> WNT1 [extracellular region] + WNT1/FZD1/LRP5 {active} [integral to membrane] + LRP5/DKK1 {inactive} [integral to membrane]
Where:
  WNT1/FZD1/LRP5 {active} = complex of WNT1, LRP5, FZD1
  LRP5/DKK1 {inactive} = complex of LRP5, DKK1
Evidence (PubMed): 17276019, 11336703
Leads to: step 16, step 17, step 23, step 24, Wnt receptor signaling pathway through beta-catenin

(16) Complex assembly
Reaction: SOST + LRP6 [integral to membrane] + WNT1 [extracellular region] + FZD8 [integral to membrane] -> WNT1 [extracellular region] + LRP6/FZD8/SOST {inactive} [integral to membrane] + WNT1/FZD8/LRP6 {active} [integral to membrane]
Where:
  LRP6/FZD8/SOST {inactive} = complex of SOST, FZD8, LRP6
  WNT1/FZD8/LRP6 {active} = complex of FZD8, LRP6, WNT1
Evidence (PubMed): 20359476, 17002572, 15908424
Leads to: step 15, step 17, step 23, step 24, Wnt receptor signaling pathway through beta-catenin

(17) Complex assembly
Reaction: LRP6 [integral to membrane] + WNT1 [extracellular region] + FZD8 [integral to membrane] + DKK1 [extracellular region] -> WNT1 [extracellular region] + WNT1/FZD8/LRP6 {active} [integral to membrane] + DKK1/LRP6 {inactive} [integral to membrane]
Evidence (PubMed): 11448771, 19477926, 11029007, 11357136
Leads to: step 15, step 16, step 21, step 23, step 24, step 18, Wnt receptor signaling pathway through beta-catenin

(18) Complex assembly
Reaction: Kremen 1-Kremen 2 + DKK1/LRP6 {inactive} -> DKK1/LRP6/Kremen 1-Kremen 2 {inactive}
Compartment: integral to membrane
Where:
  Kremen 1-Kremen 2 = any of Kremen 1 (KREMEN1), Kremen 2 (KREMEN2)
  DKK1/LRP6/Kremen 1-Kremen 2 {inactive} = complex of LRP6, Kremen 1-Kremen 2, DKK1
Evidence (PubMed): 18502762, 12527209, 12050670, 18505822, 11357136
Leads to: step 19

(19) Transport
Reaction: DKK1/LRP6/Kremen 1-Kremen 2 {inactive} [integral to membrane] -> DKK1/LRP6/Kremen 1-Kremen 2 {inactive} [endosome]
Activated by: the process clathrin coat assembly
Evidence (PubMed): 18502762, 18505822
Leads to: step 20

(20) Complex assembly
Reaction: DKK1/LRP6/Kremen 1-Kremen 2 {inactive} [endosome] -> DKK1 [endosome] + Kremen 1-Kremen 2 + LRP6 [endosome]
Evidence (PubMed): 20053636

(21) Transport
Reaction: DKK1/LRP6 {inactive} [integral to membrane] -> DKK1/LRP6 {inactive} [endosome]
Negative regulators: RSPO1
Evidence (PubMed): 17804805, 20053636, 18606139
Leads to: step 22

(22) Complex assembly
Reaction: DKK1/LRP6 {inactive} -> DKK1 + LRP6
Compartment: endosome
Evidence (PubMed): 20053636

(23) Complex assembly
Reaction: FZD1 [integral to membrane] + LRP6 [integral to membrane] + WNT1 [extracellular region] -> WNT1/FZD1/LRP6 {active} [integral to membrane]
Where:
  WNT1/FZD1/LRP6 {active} = complex of LRP6, WNT1, FZD1
Evidence (PubMed): 10557084
Leads to: Wnt receptor signaling pathway through beta-catenin

(24) Complex assembly
Reaction: WNT1 [extracellular region] + Ryk [integral to membrane] + FZD8 [integral to membrane] -> WNT1/FZD8/Ryk {active} [integral to membrane]
Where:
  WNT1/FZD8/Ryk {active} = complex of FZD8, WNT1, Ryk
Evidence (PubMed): 15454084
Leads to: Wnt receptor signaling pathway through beta-catenin

(25) Complex assembly
Reaction: LRP5 [integral to membrane] + FZD1 [integral to membrane] + WNT7B [extracellular region] -> WNT7B/FZD1/LRP5 {active} [integral to membrane]
Where:
  WNT7B/FZD1/LRP5 {active} = complex of LRP5, FZD1, WNT7B
Evidence (PubMed): 15923619
Leads to: Wnt receptor signaling pathway through beta-catenin

(26) Complex assembly
Reaction: LRP5 [integral to membrane] + WNT7B [extracellular region] + FZD10 [integral to membrane] -> WNT7B/FZD10/LRP5 {active} [integral to membrane]
Where:
  WNT7B/FZD10/LRP5 {active} = complex of FZD10, LRP5, WNT7B
Evidence (PubMed): 15923619
Leads to: Wnt receptor signaling pathway through beta-catenin

(27) Complex assembly
Reaction: FZD2 [integral to membrane] + WNT5A {S-palmitoyl-L-cysteine at 104, N4-glycosyl-L-asparagine at 114, N4-glycosyl-L-asparagine at 120, N4-glycosyl-L-asparagine at 312, N4-glycosyl-L-asparagine at 326} [extracellular region] -> WNT5A/FZD2 {active} [integral to membrane]
Where:
  WNT5A/FZD2 {active} = complex of FZD2, WNT5A {S-palmitoyl-L-cysteine at 104, N4-glycosyl-L-asparagine at 114, N4-glycosyl-L-asparagine at 120, N4-glycosyl-L-asparagine at 312, N4-glycosyl-L-asparagine at 326}
Evidence (PubMed): 9389482, 20224554, 10395542, 12482967
Leads to: step 28

(28) Complex assembly
Inputs: WNT5A/FZD2 {active}
Compartment: integral to membrane
Evidence (PubMed): 16880514, 20224554

(29) Complex assembly
Reaction: WNT5A {S-palmitoyl-L-cysteine at 104, N4-glycosyl-L-asparagine at 114, N4-glycosyl-L-asparagine at 120, N4-glycosyl-L-asparagine at 312, N4-glycosyl-L-asparagine at 326} [extracellular region] + FZD7 [integral to membrane] -> WNT5A/FZD7 {active} [integral to membrane]
Where:
  WNT5A/FZD7 {active} = complex of FZD7, WNT5A {S-palmitoyl-L-cysteine at 104, N4-glycosyl-L-asparagine at 114, N4-glycosyl-L-asparagine at 120, N4-glycosyl-L-asparagine at 312, N4-glycosyl-L-asparagine at 326}
Evidence (PubMed): 19379695
Leads to: Wnt receptor signaling pathway, planar cell polarity pathway

(30) Complex assembly
Inputs: WNT3A-WNT5A/FZD5-FZD6/ROR2(dimer)/CTHRC1(trimer) {active, form 3}
Compartment: integral to membrane
Where:
  WNT3A-WNT5A/FZD5-FZD6/ROR2(dimer)/CTHRC1(trimer) {active, form 3} = complex of FZD5-FZD6, 2 ROR2, 3 CTHRC1, WNT3A-WNT5A
  FZD5-FZD6 = any of FZD5, FZD6
Evidence (PubMed): 18606138

(31) Complex assembly
Reaction: 2 ROR2 [integral to membrane] + CTHRC1(trimer) + FZD5-FZD6 [integral to membrane] + WNT3A-WNT5A -> WNT3A-WNT5A/FZD5-FZD6/ROR2(dimer)/CTHRC1(trimer) {active, form 2} [integral to membrane]
Where:
  CTHRC1(trimer) = complex of 3 CTHRC1
  WNT3A-WNT5A/FZD5-FZD6/ROR2(dimer)/CTHRC1(trimer) {active, form 2} = complex of FZD5-FZD6, 3 CTHRC1, WNT3A-WNT5A, 2 ROR2 {active}
Evidence (PubMed): 18606138

(32) Complex assembly
Inputs: WNT5A/FZD2/ROR2 (dimer) {active}
Compartment: integral to membrane
Where:
  WNT5A/FZD2/ROR2 (dimer) {active} = complex of FZD2, ROR2 {active, O4'-phospho-L-tyrosine}, WNT5A {S-palmitoyl-L-cysteine at 104, N4-glycosyl-L-asparagine at 114, N4-glycosyl-L-asparagine at 120, N4-glycosyl-L-asparagine at 312, N4-glycosyl-L-asparagine at 326}, ROR2 {active, O4'-phospho-L-tyrosine}
Evidence (PubMed): 12839624, 18667433

(33) Complex assembly
Reaction: FZD2 [integral to membrane] + 2 ROR2 [integral to membrane] + WNT5A {S-palmitoyl-L-cysteine at 104, N4-glycosyl-L-asparagine at 114, N4-glycosyl-L-asparagine at 120, N4-glycosyl-L-asparagine at 312, N4-glycosyl-L-asparagine at 326} [extracellular region] -> WNT5A/FZD2/ROR2 (dimer) {active} [integral to membrane]
Evidence (PubMed): 17101698, 12839624, 20215527, 18615587, 18948417, 18667433, 16602827

Participating genes (29): ATP6AP2, CTHRC1, DKK1, FZD1, FZD10, FZD2, FZD4, FZD5, FZD6, FZD7, FZD8, FZD9, IGFBP4, KREMEN1, KREMEN2, LRP5, LRP6, ROR2, RSPO1, RYK, SOST, WIF1, WNT1, WNT2, WNT3, WNT3A, WNT5A, WNT7A, WNT7B